Ipo5: innate immunity interactions
Curated in InnateDB. Organism: Mus musculus.

Eed interacts with Ipo5 (physical association). coimmunoprecipitation, stem cell, embryo, PMID 24457600; affinity chromatography technology, PMID 24457600